A lipid-related gene of Drosophila melanogaster (LIPID MAPS Proteome Database).

GO function: glycoprotein-N-acetylgalactosamine 3-beta-galactosyltransferase activity (IEA)
GO component: membrane (IEA)
Domains: Fringe-like

The entry described above is C1GalTA, Core 1 Galactosyltransferase A (Drosophila melanogaster).